Automatic matches of the figure's words to Homo sapiens gene names (unchecked): IGF1R, CDH2, BAX, CCND1

Caption: Schematic representation of molecular mechanisms induced by sirt1 inhibition in ACC cells. Sirt1 inhibition reduces ERα expression (1). Reduction of ERα genomic action decreases CCND1 expression (2) influencing ACC cell proliferation. Reduction of ERα non‐genomic action decreases CREB phosphorylation and consequently IGF1R expression (3) influencing ACC cell proliferation. In addition, sirt1 inhibition causes ACC cell death by activating the intrinsic apoptotic pathway (4). Moreover sirt1 depletion reduces ACC cell motility regulating EMT process (5)
Paper: SIRT1 is involved in adrenocortical cancer growth and motility. Adele Chimento, et al. J Cell Mol Med. 2021 Apr;25(8):3856-3869. PMC8051751, FIGURE 6
Pathway figure: Molecular mechanisms induced by sirt1 inhibition in ACC cells
